# BAZ1B
Organism: Homo sapiens
Identifier: Q9UIG0
Protein name: Tyrosine-protein kinase BAZ1B

Regulation collected from pathway and interaction resources:
- MAPK14 (Mitogen-activated protein kinase 14) activates BAZ1B [HPRD, PhosphoSite, SIGNOR, iPTMnet, phosphoELM; PMID 19776015, 32518374]
- ATM (Serine-protein kinase ATM) acts on BAZ1B [SPIKE; PMID 17525332]
- MAPK3 (Mitogen-activated protein kinase 3) activates BAZ1B [HPRD, PhosphoSite, SIGNOR, iPTMnet, phosphoELM; PMID 19776015]
- MAPK9 (Mitogen-activated protein kinase 9) activates BAZ1B [HPRD, PhosphoSite, SIGNOR, iPTMnet, phosphoELM; PMID 19776015]
- Phosphorylation at Ser158 by MAPK9 [HPRD, PhosphoSite, SIGNOR, phosphoELM; PMID 19776015]; MAPK3 [HPRD, PhosphoSite, SIGNOR, phosphoELM; PMID 19776015]; MAPK14 [HPRD, PhosphoSite, SIGNOR, phosphoELM; PMID 19776015]
- Binding partners, no direction known: SMARCA5 [HINT, HPRD, IntAct, SPIKE; PMID 11980720, 16514417, 35271311, 30021884, 17145710]; SMARCC2 [HPRD, SPIKE; PMID 12837248, 16713569]

Intercellular roles and location: intracellular, receptor